Organism: Homo sapiens
Source: CORUM
Cell line: COS-7 cells; HEK293 cells
Purification: enzyme linked immunosorbent assay; bimolecular fluorescence complementation
Reference: PMID 27936173

Subunits (2):
- GPR83 (G protein-coupled receptor 83): G-protein coupled receptor 83
- MC4R (melanocortin 4 receptor): Melanocortin receptor 4

Complex: GPR83-MC4R complex
Functions: G protein-coupled receptor signaling pathway; neuropeptide signaling pathway
